Organism: Brucella melitensis biotype 1 (strain ATCC 23456 / CCUG 17765 / NCTC 10094 / 16M)

Member: L-erythrulose-1-phosphate isomerase, gene eryH (BMEII0425), UniProt Q8YCV3, EC 5.3.1.33
  L-erythrulose 1-phosphate = D-erythrulose 4-phosphate [RHEA:49588]
  Location: Cytoplasm
  Function: Catalyzes the isomerization of D-erythrulose-4P to L-erythrulose-1P.
  Evidence for the pathway: by similarity

Pathway: erythritol degradation (carbohydrate metabolism) in Brucella melitensis biotype 1 (strain ATCC 23456 / CCUG 17765 / NCTC 10094 / 16M).
